# CASP9
Organism: Homo sapiens
Identifier: P55211
Protein name: Caspase-9

Regulation collected from pathway and interaction resources:
APAF1 (Apoptotic protease-activating factor 1) activates CASP9 [ACSN, AlzPathway, BioGRID, CA1, Cui2007, DIP, DOMINO, HINT, HPRD, InnateDB, IntAct, KEGG, KEGG-MEDICUS, Lit-BM-17, Macrophage, NetPath, SIGNOR, SPIKE, Wang; PMID 10329646, 12773388, 12792650, 15210107, 16977332, 19788417, 11227497, 14555243, 15024710, 21060833, 9390557, 10617566, 9651578, 9837928, 10376594, 10206961, 15262985, 15829969, 19337385, 19494828, 20462491, 20829884, 21827945, 25313070, 27697150, 28111022, 28143931, 28716524, 9922454, 9488720, 9539746, 16352606, 19118655, 11113115, 11242052, 19698783, 27476169, 10364241, 10393175, 10428850, 10722681, 10749135, 17145710]
XIAP (E3 ubiquitin-protein ligase XIAP) inhibits (majority of sources) or activates CASP9 [CA1, Cui2007, DIP, HINT, HPRD, HuRI, InnateDB, IntAct, LMPID, Lit-BM-17, Macrophage, SIGNOR, SPIKE, Wang; PMID 10508158, 12620238, 11157976, 11230124, 11242052, 11390657, 11801603, 11927604, 12181739, 14512414, 15200957, 15280366, 15300255, 15507451, 15749826, 16701639, 17179183, 18022362, 25502805, 29997244, 31467278, 9545235, 16352606, 25416956, 16189514, 25241761, 27107012, 31515488, 32296183, 19153467, 14523016, 15069192, 16322207, 17291493, 19698783, 23074197, 12042762]
AKT1 (RAC-alpha serine/threonine-protein kinase) inhibits (majority of sources) or activates CASP9 [ACSN, CA1, Cui2007, ELM, HPRD, Macrophage, NCI-PID, NetworKIN, PhosphoPoint, PhosphoSite, REACH, Reactome, SIGNOR, SPIKE, Sparser, Wang, iPTMnet, phosphoELM; PMID 10722653, 10949026, 11715018, 11756412, 11923280, 15169778, 15808505, 16697215, 17052453, 17680028, 18372248, 18570873, 18636226, 20138985, 20214616, 20398329, 20832730, 9812896, 15703181, 17570479, 11714830, 18840507, 10529400, 15004527, 19440551, 28177918, 16341064]
MAPK1 (Mitogen-activated protein kinase 1) inhibits CASP9 [ACSN, BEL-Large-Corpus, CancerCellMap, Cui2007, HPRD, HPRD-phos, InnateDB, NetPath, PhosphoNetworks, PhosphoPoint, PhosphoSite, SIGNOR, SPIKE, Wang, dbPTM, iPTMnet, phosphoELM; PMID 10601235, 11431469, 11940578, 12040186, 12697810, 12738796, 12792650, 15173823, 15187187, 15547943, 16039586, 16227978, 17052211, 17255949, 17466630, 18039929, 18775330, 19016842, 19081073, 19091303, 19541618, 19565474, 19586613, 20080742, 18669648, 16888006]
MAPK3 (Mitogen-activated protein kinase 3) inhibits CASP9 [ACSN, CancerCellMap, HPRD, HPRD-phos, InnateDB, NetPath, PhosphoNetworks, PhosphoPoint, PhosphoSite, REACH, SIGNOR, iPTMnet, phosphoELM; PMID 10601235, 11431469, 11940578, 12040186, 12697810, 12738796, 12792650, 15173823, 15187187, 15547943, 16039586, 16227978, 17052211, 17255949, 17466630, 18039929, 18775330, 19016842, 19081073, 19091303, 19541618, 19565474, 19586613, 20080742, 18669648, 29416675]
CASP3 (Caspase-3) activates CASP9 [BioGRID, ELM, HINT, HPRD, InnateDB, IntAct, KEGG, Lit-BM-17, SIGNOR, SPIKE, Wang; PMID 17437405, 8900201, 11242052, 12620238, 15507451, 15941357, 18723680, 1067155, 11230124, 12181739, 25241761, 14585074, 15657060]
BIRC2 (Baculoviral IAP repeat-containing protein 2) inhibits CASP9 [HINT, HPRD, HuRI, InnateDB, IntAct, KEGG, Lit-BM-17, SPIKE, Wang; PMID 11084335, 16339151, 16701639, 19153467, 9545235, 25416956, 25241761, 31515488, 32296183, 15069192, 9990849, 16189514]
CYCS (Cytochrome c) activates CASP9 [ACSN, HPRD, KEGG, SIGNOR, SPIKE, Wang; PMID 10329646, 12773388, 12792650, 15210107, 16977332, 19788417, 12147322, 9390557, 16713569]
CDK1 (Cyclin-dependent kinase 1) inhibits CASP9 [ACSN, ELM, HPRD, PhosphoSite, REACH, SIGNOR, Sparser, iPTMnet, phosphoELM; PMID 12792650, 17466630, 19016842, 19081073, 19586613, 16287866, 29416675, 29844931]
BIRC3 (Baculoviral IAP repeat-containing protein 3) inhibits CASP9 [HINT, HPRD, InnateDB, Lit-BM-17, SIGNOR, SPIKE, Wang; PMID 16339151, 16701639, 9545235, 15069192, 21988832, 25241761, 9990849]
BIRC5 (Baculoviral IAP repeat-containing protein 5) inhibits CASP9 [ACSN, BioGRID, HPRD, KEGG-MEDICUS, Lit-BM-17, SIGNOR, SPIKE, Wang; PMID 10329646, 12773388, 15210107, 11069302, 11024045, 25241761, 16189514]
BIRC7 (Baculoviral IAP repeat-containing protein 7) inhibits CASP9 [Cui2007, HINT, HPRD, HuRI, IntAct, Lit-BM-17, SPIKE, Wang; PMID 11024045, 11084335, 11801603, 25416956, 31515488, 32296183, 17145710]
ABL1 (Tyrosine-protein kinase ABL1) activates CASP9 [HPRD, HPRD-phos, PhosphoPoint, PhosphoSite, REACH, RLIMS-P, SIGNOR, SPIKE, Sparser, iPTMnet, phosphoELM; PMID 15657060, 29066624, 22553782, 24974292, 28177918, 20841568]
CCNB1 (G2/mitotic-specific cyclin-B1) acts on CASP9 [ACSN, REACH, RLIMS-P; PMID 12792650, 17466630, 19016842, 19081073, 19586613, 27580936]
DYRK1A (Dual specificity tyrosine-phosphorylation-regulated kinase 1A) inhibits (majority of sources) or activates CASP9 [ACSN, REACH, RLIMS-P, SIGNOR, Sparser, Wang, iPTMnet; PMID 12792650, 17466630, 19016842, 19081073, 19586613, 24922073]
MAPK14 (Mitogen-activated protein kinase 14) acts on CASP9 [ACSN, NetworKIN; PMID 12792650, 17466630, 19016842, 19081073, 19586613, 17570479]
NOD1 (Nucleotide-binding oligomerization domain-containing protein 1) acts on CASP9 [ACSN, DOMINO, HPRD, Macrophage, SPIKE; PMID 10329646, 12773388, 15210107, 10224040, 16189514]
BIRC6 (Dual E2 ubiquitin-conjugating enzyme/E3 ubiquitin-protein ligase BIRC6) inhibits CASP9 [ACSN, CA1, Cui2007, HINT, HPRD, InnateDB, SPIKE, Wang; PMID 15300255, 15507451, 36758105, 36758106]
GZMB (Granzyme B) activates (majority of sources) or inhibits CASP9 [Cui2007, HPRD, InnateDB, SPIKE, Wang; PMID 1067155, 8900201, 9651578, 16189514]
BCL2L1 (Bcl-2-like protein 1) inhibits CASP9 [HPRD, Lit-BM-17, SIGNOR, SPIKE; PMID 9539746, 25241761, 16189514]
LAMTOR5 (Ragulator complex protein LAMTOR5) inhibits CASP9 [ACSN, Cui2007, Wang; PMID 10329646, 12773388, 15210107]
PPP1CA (Serine/threonine-protein phosphatase PP1-alpha catalytic subunit) activates CASP9 [ACSN, DEPOD, SIGNOR; PMID 12792650, 16888006, 22311969]
AKT2 (RAC-beta serine/threonine-protein kinase) inhibits (majority of sources) or activates CASP9 [ACSN, Reactome, SIGNOR, Wang, iPTMnet; PMID 9812896, 15004527]
BIRC8 (Baculoviral IAP repeat-containing protein 8) acts on CASP9 [HINT, HPRD, HPRD-phos, HuRI; PMID 11390657, 33961781]
CARD8 (Caspase recruitment domain-containing protein 8) inhibits CASP9 [DOMINO, HPRD, SIGNOR, SPIKE; PMID 11408476, 16678772]
CASP12 (Inactive caspase-12) activates CASP9 [SIGNOR, SPIKE; PMID 12097332, 15725726]
CASP3 complex activates CASP9 [SIGNOR; PMID 14585074, 15657060]
CCNB1+CDK1 complex inhibits CASP9 [SIGNOR; PMID 16287866, 17466630]
E2F1 (Transcription factor E2F1) activates CASP9 [ACSN, SPIKE; PMID 12389032, 18319725]
MAP2K1 (Dual specificity mitogen-activated protein kinase kinase 1) inhibits CASP9 [HPRD, HPRD-phos, PhosphoPoint, PhosphoSite, SIGNOR, iPTMnet, phosphoELM; PMID 12792650, 18669648]
MAP2K2 (Dual specificity mitogen-activated protein kinase kinase 2) inhibits CASP9 [HPRD, HPRD-phos, PhosphoPoint, PhosphoSite, SIGNOR, iPTMnet, phosphoELM; PMID 12792650, 18669648]
PRKACA (cAMP-dependent protein kinase catalytic subunit alpha) inhibits CASP9 [HPRD, PhosphoSite, SIGNOR, iPTMnet, phosphoELM; PMID 15703181, 29352269]
AKT3 (RAC-gamma serine/threonine-protein kinase) inhibits CASP9 [ACSN, Cui2007, KEGG, Reactome, SIGNOR, iPTMnet; PMID 9812896]
ANP32A (Acidic leucine-rich nuclear phosphoprotein 32 family member A) activates CASP9 [SIGNOR; PMID 12522243]
CAPN2 (Calpain-2 catalytic subunit) acts on CASP9 [ACSN, HPRD, HPRD-phos; PMID 10671558]
CASP7 (Caspase-7) activates CASP9 [Cui2007, InnateDB, Wang; PMID 16352606]
DIABLO (Diablo IAP-binding mitochondrial protein) activates CASP9 [HPRD, Wang; PMID 11242052]
GSN (Gelsolin) inhibits CASP9 [CA1, Cui2007, Wang; PMID 10660524]
HECTD3 (E3 ubiquitin-protein ligase HECTD3) inhibits CASP9 [SIGNOR; PMID 28716524]
LYN (Tyrosine-protein kinase Lyn) acts on CASP9 [HPRD, PhosphoPoint; PMID 12586738]
NAIP (Baculoviral IAP repeat-containing protein 1) inhibits CASP9 [CA1, Cui2007, HPRD, SIGNOR, Wang; PMID 15280366]
NLRP1 (NACHT, LRR and PYD domains-containing protein 1) activates CASP9 [BioGRID, Cui2007, HPRD, Wang; PMID 11076957]
PRKCZ (Protein kinase C zeta type) inhibits CASP9 [ACSN, HPRD, HPRD-phos, InnateDB, PhosphoPoint, PhosphoSite, SIGNOR, iPTMnet, phosphoELM; PMID 16287866]
PTMA (Prothymosin alpha) inhibits CASP9 [SIGNOR; PMID 12522243]
RARA (Retinoic acid receptor alpha) activates CASP9 [SPIKE; PMID 16166294]
SRC (Proto-oncogene tyrosine-protein kinase Src) activates CASP9 [PhosphoSite, REACH, RLIMS-P, SIGNOR, Sparser; PMID 29844931]
Signalling regulators without a cited paper, each acts on CASP9: A0A173G4P4, PRKG2 [iPTMnet]; PDK1 [HPRD, PhosphoSite, phosphoELM]
Signalling regulators without a cited paper, each inhibits CASP9: ABCF2 [KEGG-MEDICUS]; ALPI, BAD, CAPN1, KRT19 [Cui2007, Wang]; HAX1 [Wang]
Signalling regulators without a cited paper, each activates CASP9: ATP8A2 [Cui2007, Wang]; EEF1A1 [Wang]
FOXP3 (Forkhead box protein P3) induces transcription of CASP9 [ExTRI, HTRIdb, NTNU.Curated; PMID 23201402, 20554955]
FOS (Protein c-Fos) induces transcription of CASP9 [TRRUST, DoRothEA confidence D; PMID 20188076]
MYC (Myc proto-oncogene protein) induces transcription of CASP9 [DoRothEA-A, HTRI, HTRIdb, RegNetwork, TRED, DoRothEA confidence A; PMID 12695333]
NFKB1 (Nuclear factor NF-kappa-B p105 subunit) induces transcription of CASP9 [TRRUST, DoRothEA confidence D; PMID 20056115]
RARA (Retinoic acid receptor alpha) induces transcription of CASP9 [DoRothEA-A, ExTRI, PAZAR, TFe, DoRothEA confidence A; PMID 16166294]
RELA (Transcription factor p65) induces transcription of CASP9 [TRRUST, DoRothEA confidence D; PMID 20056115]
SMARCA4 (SWI/SNF-related matrix-associated actin-dependent regulator of chromatin subfamily A member 4) regulates transcription of CASP9 [PAZAR; PMID 19505939]
hsa-miR-133a-3p targets the mRNA of CASP9 [miRTarBase, ncRDeathDB; PMID 17715156, 21406115, 25421410, 25658461]
hsa-miR-133a-5p targets the mRNA of CASP9 [ncRDeathDB; PMID 21406115, 25421410, 25658461]
hsa-miR-1-3p targets the mRNA of CASP9 [ncRDeathDB; PMID 21406115]
hsa-miR-1-5p targets the mRNA of CASP9 [ncRDeathDB; PMID 21406115]
hsa-miR-148b targets the mRNA of CASP9 [ncRDeathDB; PMID 25627001]
hsa-miR-148b-5p targets the mRNA of CASP9 [ncRDeathDB; PMID 25627001]
hsa-miR-181a-2-3p targets the mRNA of CASP9 [ncRDeathDB; PMID 20145152]
hsa-miR-181a-5p targets the mRNA of CASP9 [ncRDeathDB; PMID 20145152]
hsa-miR-21 targets the mRNA of CASP9 [ncRDeathDB; PMID 18841558]
hsa-miR-21* targets the mRNA of CASP9 [ncRDeathDB; PMID 18841558]
hsa-miR-213;hsa-miR-181a* targets the mRNA of CASP9 [ncRDeathDB; PMID 20145152]
hsa-miR-29b-1-5p targets the mRNA of CASP9 [miRTarBase; PMID 38934067]
hsa-miR-362-3p targets the mRNA of CASP9 [miRTarBase; PMID 33459949]
hsa-miR-574-3p targets the mRNA of CASP9 [ncRDeathDB; PMID 23554959]
hsa-miR-582-5p targets the mRNA of CASP9 [ncRDeathDB; PMID 24805821]
Phosphorylation at Ser99 by PRKACA [PhosphoSite, SIGNOR; PMID 15703181]
Cleavage at Ile115 by CAPN2 [HPRD; PMID 10671558]
Dephosphorylation at Thr125 by PPP1CA [DEPOD, SIGNOR; PMID 16888006, 22311969]
Phosphorylation at Thr125 by CDK1 [HPRD, KEA, PhosphoSite, REACH, SIGNOR, Sparser, phosphoELM; PMID 12792650, 17466630, 16287866, 29416675, 29844931]; MAPK3 [HPRD, KEA, PhosphoNetworks, PhosphoSite, REACH, SIGNOR, phosphoELM; PMID 12792650, 18669648, 17466630, 29416675]; MAPK1 [BEL-Large-Corpus, HPRD, KEA, PhosphoNetworks, PhosphoSite, SIGNOR, dbPTM, phosphoELM; PMID 12792650, 18669648, 17466630, 16888006]; DYRK1A [REACH, RLIMS-P, SIGNOR, Sparser; PMID 19016842, 19081073, 24922073]; CCNB1 [REACH, RLIMS-P, SIGNOR; PMID 17466630, 27580936, 16287866]; MAP2K2 [HPRD, KEA, PhosphoSite, SIGNOR, phosphoELM; PMID 12792650, 18669648]; PPP1CA [SIGNOR; PMID 16888006, 22311969]; MAP2K1 [HPRD, KEA, PhosphoSite, SIGNOR, phosphoELM; PMID 12792650, 18669648]
Phosphorylation at Ser144 by PRKCZ [HPRD, KEA, PhosphoSite, SIGNOR, phosphoELM; PMID 16287866]
Phosphorylation at Tyr153 by ABL1 [HPRD, KEA, PhosphoSite, REACH, RLIMS-P, SIGNOR, Sparser, phosphoELM; PMID 15657060, 22553782, 24974292, 28177918, 29066624]
Phosphorylation at Ser183 by AKT1 [HPRD, KEA, PhosphoSite, phosphoELM; PMID 15703181, 9812896]; PRKACA [HPRD, PhosphoSite, SIGNOR, phosphoELM; PMID 15703181]
Phosphorylation at Ser195 by PRKACA [PhosphoSite, SIGNOR; PMID 15703181]
Phosphorylation at Ser196 by AKT1 [HPRD, KEA, NCI-PID, PhosphoSite, REACH, Reactome, SIGNOR, Sparser, phosphoELM; PMID 17570479, 9812896, 10529400, 15004527, 19440551, 28177918]; AKT2 [Reactome, SIGNOR; PMID 15004527, 9812896]; AKT3 [Reactome, SIGNOR; PMID 9812896]; PDK1 [HPRD, PhosphoSite, phosphoELM]
Phosphorylation at Tyr251 by SRC [PhosphoSite, REACH, RLIMS-P, SIGNOR, Sparser; PMID 29844931]
Cleavage at Asp315 by BIRC8 [HPRD; PMID 11390657]
Cleavage at Asp330 by CASP3 [SIGNOR; PMID 15657060]
Phosphorylation at Tyr397 by ABL1 [PhosphoSite]
Binding partners, no direction known: CASP9 [HINT, HPRD, IntAct, Lit-BM-17; PMID 11734640, 15941357, 25313070, 27697150, 28111022, 28143931, 12620238, 9651578]; DCC [HINT, HPRD; PMID 16537496, 19721007, 11248093]; ILK [HPRD, InnateDB; PMID 16936772]

Intercellular roles and location: intracellular, receptor
SIGNOR pathways: COVID-19 Causal Network; Death Receptor Signaling; Inhibition of Apoptosis; Mitochondrial Control of Apoptosis; Parkinson; SARS-COV APOPTOSIS
NetPath pathways: Advanced glycation end-products (AGE/RAGE); B cell receptor (BCR); Corticotropin-releasing hormone (CRH); Epidermal growth factor receptor (EGFR); Fibroblast growth factor-1 (FGF1); Interleukin-11 (IL-11); Interleukin-6 (IL-6); Oncostatin-M (OSM); Prolactin; TNF-related weak inducer of apoptosis (TWEAK); Tumor necrosis factor (TNF) alpha